Aquacobalamin (cpd00730) in ModelSEED biochemistry

formula C62H89CoN13O15P, charge 0, mass 1346.0; SMILES CC1=C2[N]3[C@@H]4[C@H](CC(N)=O)[C@@]2(C)CCC(=O)NC[C@@H](C)OP(=O)([O-])O[C@H]2[C@@H](O)[C@H](O[C@@H]2CO)n2c[n+](c5cc(C)c(C)cc52)[Co-3]325([OH])[N+]3=C1[C@@H](CCC(N)=O)C(C)(C)C3=CC1=[N+]2C(=C(C)C2=[N+]5[C@]4(C)[C@@](C)(CC(N)=O)[C@@H]2CCC(N)=O)[C@@](C)(CC(N)=O)[C@@H]1CCC(N)=O; InChIKey YOZNUFWCRFCGIH-WZHZPDAFSA-O

Synonyms: Aquacob(III)alamin; B12b; Coalpha-[alpha-(5,6-dimethylbenzimidazolyl)]-Cobeta-aquacobamide; H2OCbl; Hydroxocobalamin; Hydroxycob(lll)alamin; Hydroxycobalamin; Vitamin B12a

KEGG C00992, C08230; MetaCyc AQUACOBIIIALAMIN; ChEBI 15852; BiGG aqcobal

Formed in:
- NADP + 2 Vitamin B12r <=> NADPH + 2 Aquacobalamin (rxn19172, EC 1.16.1.5)
- NAD + 2 Vitamin B12r <=> NADH + 2 Aquacobalamin (rxn19173, EC 1.16.1.3)
- 2 H2O + 2 Vitamin B12r + Sulfur-Acceptors <=> 2 H+ + 2 Aquacobalamin + Donor-H2 (rxn49368)
Consumed in:
- NADH + 2 H+ + 2 Aquacobalamin => 2 H2O + NAD + 2 Vitamin B12r (rxn00072, EC 1.16.1.3)
- NADPH + 2 H+ + 2 Aquacobalamin => 2 H2O + NADP + 2 Vitamin B12r (rxn00080, EC 1.16.1.5)
- Aquacobalamin + 2-Hydroxypropylphosphonate => H2O + Phosphonoacetaldehyde + Methylcobalamin (rxn11649, EC 2.1.1.-)